MNXR107833: N5-ethyl-L-glutamine amidohydrolase

Reaction: N(5)-ethyl-L-glutamine (MNXM2257) + H2O (WATER) = L-glutamate (MNXM741173) + ethylamine (MNXM924)
Mass and charge balanced.
Compounds:
- N(5)-ethyl-L-glutamine (MNXM2257; chebi:58128), C7H14N2O3, charge 0, SMILES CCNC(=O)CC[C@H]([NH3+])C(=O)[O-]
- H2O (WATER; mnx:WATER), H2O, charge 0, SMILES [H]O[H]
- L-glutamate (MNXM741173; chebi:29985), C5H8NO4, charge -1, SMILES [NH3+][C@@H](CCC(=O)[O-])C(=O)[O-]
- ethylamine (MNXM924; chebi:566789), C2H8N, charge 1, SMILES CC[NH3+]
EC numbers: 3.5.1.65 (theanine hydrolase)

The same reaction in each source database:
- KEGG R02930 (N5-ethyl-L-glutamine amidohydrolase): N5-Ethyl-L-glutamine + H2O <=> L-Glutamate + Ethylamine
- MetaCyc THEANINE-HYDROLASE-RXN: gamma-glutamyl-ethylamide + H2O = L-glutamate + ethylamine
- Rhea 18013: N(5)-ethyl-L-glutamine + H2O = ethylamine + L-glutamate
- ModelSEED rxn02097 (N5-Ethyl-L-glutamine amidohydrolase; 5-N-ethyl-L-glutamine amidohydrolase; L-theanine amidohydrolase; N5-ethyl-L-glutamine amidohydrolase; R02930; theanine hydrolase): H2O + L-Theanine = L-Glutamate + Ethylamine
